MYD88—an intriguing link between WM and natural effector IgM+ memory cells
Waldenström Macroglobulinemia: Clinical and Immunological Aspects, Natural History, Cell of Origin, and Emerging Mouse Models. Siegfried Janz. ISRN Hematol. 2013;2013:815325. PMC3782845, F5

MYD88—an intriguing link between WM and natural effector IgM+ memory cells. (a) In normal B-lymphocytes and other cells of the immune system, MYD88 functions as a signaling adaptor protein that activates the nuclear factor κB (NF-κB) pathway following stimulation of Toll-like receptors (TLRs) and receptors for IL-1 and IL-18 (not shown). MYD88 coordinates the assembly of a supramolecular signaling complex that contains members of the IRAK (interleukin-1 receptor-associated kinase) family of serine-threonine kinases. Following TLR ligand binding, MYD88 is recruited to the cell membrane-bound receptor complex, leading to recruitment of IRAK4, which activates IRAK1 and IRAK2 (not shown) by phosphorylation of serine and threonine residues [, ]. IRAK1-dependent activation of tumor necrosis factor receptor-associated factor 6 (TRAF6) affects NF-κB activation via phosphorylation of IκBα and execution of the NF-κB-dependent gene regulation program. TIRAP is an additional adapter protein involved in TLR4 and TLR2 signaling (see for details). (b) Genetic loss of MYD88, IRAK4, and TIRAP function leads to significant reductions in CD27+IgM+IgD+ memory B cells, indicating that the MYD88-TIRAP-IRAK4 pathway is essential for homeostatic maintenance of the natural effector memory. (c) WM cells harbor the highly recurrent, gain-of-function L265P exchange in the MYD88 adaptor protein, indicating that WM depends on elevated TLR signaling. This is intriguing in light of the findings depicted in (b) and suggests that WM is derived from natural effector memory B cells.

Candidate Homo sapiens genes, from OCR of the figure and alias matching: TLR4, TLR2, TLR8, TLR9, TLR5, TLR7, TIRAP, MYD88, IRAK4, IRAK1, TRAF6, CD27
